Organism: Homo sapiens
Source: DisGeNet, disease

Members (163):
- ABCB1, ACKR3, ACSL1, ACTB, ACTG1, ACTN4, ADCY5, ALCAM, ANGPTL4, ANXA1, ANXA4, AQP1, ATP7B, BASP1, BCL2, BCL2L1, BRCA1, CAPZB, CASK, CCND1, CCNH, CDC42, CDH1, CDK4, CDS1, CNN3, COL5A1, CORO1A, CSF2, CSF3, CSN2, CSN3, DBI, DES, DNMT1, DNMT3B, DUSP6, EEF1A1, EFEMP1, EGFR, EIF5A, ENO1, EPCAM, EPHX1, ESR1, ESR2, EZR, FABP4, FHIT, FN1
- FURIN, G0S2, GATA3, GATM, GDA, GGT1, GLYCAM1, GNAI2, GSS, GSTP1, GSTT1, H3-3A, HBA2, HIF1A, HNRNPA1, HRAS, ID3, ID4, IL6ST, INSIG1, KITLG, KRAS, KRT5, KRT71, KYAT1, LGALS7B, LIN7A, LPL, LSR, LY96, MDH2, MERTK, MET, MGP, MIF, MPZL1, MRC2, MYC, NDN, NSMF, OXT, PADI4, PDGFA, PEBP1, PGAM1, PGR, PHB1, PIK3R1, PKM, PLAUR
- PLK2, PPARA, PRDX2, PRLR, PSMA4, PSME1, PTBP1, PTEN, PTGS1, PTGS2, PTN, RAN, RASA1, RASGRF2, RB1, RBP1, RBP4, RCN1, RHOA, RPL3, RPL6, RPS14, S100A6, S1PR1, SCARB1, SCD, SELENOP, SGK1, SLC12A2, SLC25A10, SNCG, SNRPD3, SOD2, SOX9, SPINT2, SRSF2, STAT3, STAT5A, STMN1, TF, TGFB1, TGFBR2, THRSP, TKT, TLE4, TLR4, TMEM37, TP53, TP53I3, TP63
- TPM3, TRPS1, TSC22D1, TSHR, TUBB2B, TYMP, UBE2I, UCP2, URI1, VAMP8, VHL, XDH, YWHAZ

Category: Carcinoma, Spindle-Cell